Ortholog: putative replication protein
KEGG ortholog K10762
Symbol: ydaV

Functional classification
  KEGG Orthology (KO) > Not Included in Pathway or Brite > Unclassified: genetic information processing > Replication and repair

Genes in model organisms
  Escherichia coli K-12 MG1655: ydaV

Cross-references
  COG: COG1484
